Curated chemical-gene interactions, Comparative Toxicogenomics Database
Organism: Rattus norvegicus

The compound results in decreased expression of mRNA:
- Nes, Vim (PMID 32081053)

Interactions in context:
- the compound inhibits the reaction [Dimethylnitrosamine results in increased cleavage of CASP3 protein] (PMID 27009110)
- the compound inhibits the reaction [Dimethylnitrosamine results in increased expression of CASP3 mRNA] (PMID 27009110)
- the compound inhibits the reaction [Glycerol results in increased expression of GJA1 mRNA] (PMID 32081053)
- the compound inhibits the reaction [Glycerol results in increased expression of NES mRNA] (PMID 32081053)
- the compound inhibits the reaction [Dimethylnitrosamine results in increased expression of TIMP1 protein] (PMID 27009110)
- the compound inhibits the reaction [Dimethylnitrosamine results in increased expression of TNF protein] (PMID 27009110)
- the compound inhibits the reaction [Glycerol results in increased expression of VIM mRNA] (PMID 32081053)

Effects on cell and tissue processes:
- [alpha-amyrin co-treated with the compound] inhibits the reaction [Capsaicin results in increased behavioral response to chemical pain], in Face, Vibrissae (PMID 18164607)
- [alpha-amyrin co-treated with the compound] inhibits the reaction [Formaldehyde results in increased behavioral response to formalin induced pain], in Face, Vibrissae (PMID 18164607)
- the compound inhibits the reaction [[Glycerol affects creatinine metabolic process] which results in increased abundance of Creatinine], in Serum (PMID 32081053)
- the compound inhibits the reaction [[Dimethylnitrosamine results in increased membrane lipid catabolic process] which results in increased abundance of Malondialdehyde], in Liver (PMID 27009110)
- the compound inhibits the reaction [Dimethylnitrosamine results in increased negative regulation of catalase activity], in Liver (PMID 27009110)
- the compound inhibits the reaction [Dimethylnitrosamine results in increased negative regulation of glutathione peroxidase activity], in Liver (PMID 27009110)
- the compound inhibits the reaction [Dimethylnitrosamine results in increased negative regulation of superoxide dismutase activity], in Liver (PMID 27009110)
- the compound inhibits the reaction [[Glycerol affects urea metabolic process] which results in increased abundance of Urea], in Serum (PMID 32081053)

Compound: beta-amyrin (MeSH C036380)
